Complex: Cbl-Crkl-Rapgef1 complex
Organism: Mus musculus
Source: CORUM 5.0

Subunits:
Cbl
Crkl
Rapgef1